Pathway: fatty acid biosynthesis
Organism: Prochlorococcus marinus (strain NATL2A)

Class: Lipid metabolism

Member: Acyl carrier protein, gene acpP (PMN2A_1185), UniProt Q46IK3
  Location: Cytoplasm
  Function: Carrier of the growing fatty acid chain in fatty acid biosynthesis.
  Evidence for the pathway: by sequence model
Member: Beta-ketoacyl-[acyl-carrier-protein] synthase III, gene fabH (PMN2A_1502), UniProt Q46HN8, EC 2.3.1.180
  malonyl-[ACP] + acetyl-CoA + H(+) = 3-oxobutanoyl-[ACP] + CO2 + CoA [RHEA:12080]
  Location: Cytoplasm
  Evidence for the pathway: by sequence model
